PAFAH1B2 (platelet-activating factor acetylhydrolase 1b, catalytic subunit 2 (30kDa))
Signalling relations curated in SPIKE. Organism: Homo sapiens.

- Upstream: ATM regulates (effect not stated) PAFAH1B2 by phosphorylation. Shelly
- Interacts with: RPLP0 (IP) [PMID 16169070]; TIMM50 (IP) [PMID 16169070]; PRKAB1 (Y2H) [PMID 17145710]; PINX1 (Y2H) [PMID 16169070]; ACIN1 (IP) [PMID 16169070]; NME2 (Y2H) [PMID 17145710]; EPB41 (Y2H) [PMID 17145710]; ASF1A (IP) [PMID 16169070]; SNUPN (IP) [PMID 16169070]; CCT3 (IP) [PMID 16169070]; PAFAH1B3 (IP) [PMID 11522926, 16189514]; PRKN (IP) [PMID 16169070]; PPP1R12C (IP) [PMID 16169070]; ZFP36L1 (IP) [PMID 16169070]; MCC (Y2H) [PMID 17145710]; TRAF6 (Y2H) [PMID 17145710]; REXO1 (IP) [PMID 16169070]; SLA (IP) [PMID 16169070]; MPG (Y2H) [PMID 17145710]